Enzyme: PknG
Species: Mycobacterium tuberculosis
Database: iPTMnet
Note: the organism is that of the substrates

Substrates (phosphorylation sites) (1):
- garA (glycogen accumulation regulator GarA): T21 (UniProt); PMID 19019160
